The Eukaryotic Cytochrome b561 (Cytb561) Family (TC 5.B.2)
==========================================================

Transporter Classification Database family. Class 5: Transmembrane Electron Carriers; subclass 5.B: Transmembrane 1-electron transfer carriers. Superfamily: Major Facilitator (MFS) Superfamily.

Cytochromes b561 are a family of transmembrane proteins found in many eukaryotic cells (animals and plants). Three evolutionarily related mammalian cytochromes b561 , are the chromaffin granule cytochrome b, duodenal cytochrome b, and lysosomal cytochrome b (Lane and Lawen, 2009; Oakhill et al., 2008; Su et al., 2006Su and Asard, 2006; Zhang et al., 2006). They contain two haem b prosthetic groups per molecule coordinated with four His residues from four different transmembrane alpha-helices, each on opposite sides of the membrane. Cytochromes b561, residing in chromaffin vesicles, are known to have a role for a neuroendocrine-specific transmembrane electron transfer from extravesicular ascorbate to an intravesicular monodehydroascorbate radical to regenerate ascorbate. Some members of the family lack the sequence for putative ascorbate-binding and exhibit a transmembrane ferrireductase activity. Nakanishi et al. (2007) proposed that cytochrome b561 has a specific function facilitating the concerted proton/electron transfer from ascorbate by exploiting a cycle of deprotonated and protonated states of the N(delta1) atom of the axial His residue at the extravesicular haem center, as an initial step of transmembrane electron transfer. This mechanism utilizes the well-known electrochemistry of ascorbate for biological transmembrane electron transfer and might be operative for other type of electron transfer reactions from organic reductants (Nakanishi et al., 2007).

Bovine cytochrome b561 is a 6 TMS protein present in secretory vesicles (i.e., adrenal chromaffin granules) which contain catecholamines and amidated peptides. It supplies electrons from cytoplasmic L-ascorbate to intravesicular enzymes such as dopamine β-hydroxylase and α-peptide amidase (Perin et al., 1988). It has about 250 aas, with 6 TMSs and binds two hemes noncovalently, one on the cytoplasmic side of the membrane and one on the external side of the membrane, and each bound to two histidyl residues (Bashtovyy et al., 2003). A homologue of Cytb561 is the duodenyl ferrireductase cytochrome b (Dcytb) which is about 220 aas in length (McKie et al., 2001). This latter enzyme is present in the intestinal mucosa where it takes electrons from cytoplasmic L-ascorbate and transfers them to two Fe3+ yielding two Fe2+. Fe2+ is taken up into the intestinal mucosa cell via an Fe2+ NRAMP2 transporter (TC #2.A.55.2.1). This ferrireductase may also reduce Cu2+ to Cu+ (Kaplan, 2002). Another homologue is the tumor suppressor, the 601F6 protein or the Tsp10 pending protein which is 222 aas in length. All members of the family probably have 6 TMSs. Three-dimensional structural predictions have been published, and a transmembrane electron transport pathway has been proposed (Bashtovyy et al., 2003).

Homologues of cytochrome b561 proteins are found in animals, plants and fungi but not prokaryotes (Verelst and Asard, 2003; Kimball and Saier, 2002). Some of these may be involved in ascorbate regeneration. Mammals (humans and mice) have 4 paralogues, Caenorhabditis elegans, Anopheles gambiae and Drosophila melanogaster each have two, and Arabidopsis thaliana and Orzya sativa each have three. None has been detected in yeast but the fungi, Dugesia japonica and Neurospora crassa each have one (Kimball and Saier, 2002). Mammalian cytochrome b5 (cyt b5) and cytochrome b5 reductase (b5R) are electron carrier proteins for membrane-embedded oxidoreductases. Both b5R and cyt b5 have a cytosolic domain and a single TMS. The cytosolic domains of b5R and cyt b5 contain cofactors required for electron transfer. b5R and cyt b5 form a stable binary complex, and so do cyt b5 and stearoyl-CoA desaturase-1 (SCD1). b5R, cyt b5 and SCD1 form a stable ternary complex, and the TMSs are required for the assembly of stable binary and ternary complexes where electron transfer rates are greatly enhanced (Shen et al. 2022).

Trans-plasma membrane electron transfer is achieved by b-type cytochromes of different families, and plays a fundamental role in diverse cellular processes involving two interacting redox couples that are physically separated by a phospholipid bilayer, such as iron uptake and redox signaling. Robust electrophysiological evidence demonstrated trans-plasma membrane electron flow mediated by a soybean (Glycine max) cytochrome b561 associated with a dopamine beta-monooxygenase redox domain (CYBDOM) (Picco et al. 2015). In oocytes, two-electrode voltage clamp experiments showed that CYBDOM-mediated currents were activated by extracellular electron acceptors in a concentration- and type-specific manner. Current amplitudes were voltage dependent, strongly potentiated in oocytes preinjected with ascorbate (the canonical electron donor for cytochrome b561), and abolished by mutating a highly conserved His residue (H292L) predicted to coordinate the cytoplasmic heme b group.

Cyt b561 plays a role in ascorbate recycling and iron absorption. Lu et al. 2014 reported the high-resolution crystal structures of the Arabidopsis thaliana protein in both substrate-free and substrate-bound states. Cyt b561 forms a homodimer, with each protomer consisting of six transmembrane helices and two heme groups. Ascorbate, or monodehydroascorbate, is enclosed in a positively charged pocket on either side of the membrane. Two highly conserved amino acids, Lys81 and His106, play an essential role in substrate recognition and catalysis (Lu et al. 2014).

Transmembrane electron flow reactions catalyzed by Cytb561 family members are:

(1) L-ascorbate (cytosol) + Enzyme (oxidized) (synaptic vesicle) → dehydroascorbate (cytosol) + Enzyme (reduced) (synaptic vesicle)

(2) L-ascorbate (cytosol) + 2Fe3+ (intestinal lumen) → dehydroascorbate (cytosol) + 2Fe2+ (intestinal lumen)